RPL36A
Organism: Homo sapiens
Identifier: P83881
Protein name: Large ribosomal subunit protein eL42

Regulation collected from pathway and interaction resources:
1. MYC (Myc proto-oncogene protein) induces transcription of RPL36A [TFactS; PMID 11085504]

Intercellular roles and location: intracellular